The signaling pathways regulating TREM2 phagocytosis and TREM2 modulation of NFKB phosphorylation/activation
Distinct Signaling Pathways Regulate TREM2 Phagocytic and NFκB Antagonistic Activities. Hailan Yao, et al. Front Cell Neurosci. 2019;13:457. PMC6795686, FIGURE 8

Schematic representation of the signaling pathways regulating TREM2 phagocytosis and TREM2 modulation of NFκB phosphorylation/activation. (Right) Schematic representation of the signaling pathways involved in the regulation of phagocytosis by TREM2. Overall our data show that TREM2 leads to an activation of SYK and of the PI3K/AKT pathways. Genetic suppression or inhibition of SYK activity with BAY61-3606 does not prevent the induction of the PI3K/AKT pathway in HEK293 TREM2/DAP12 cells suggesting that SYK activation and PI3K activation are triggered independently by TREM2. The PI3K inhibitors wortmannin and LY294002 prevent AKT phosphorylation in TREM2/DAP12 cells showing that the TREM2 stimulation of AKT phosphorylation is mediated by PI3K while suppression of SYK expression as well as SYK inhibition with BAY61-3606 do not affect AKT phosphorylation. Interestingly, both SYK inhibition with BAY61-3606 or suppression of SYK expression, PI3K inhibition with wortmannin and LY294002, PLCγ inhibition with U-73122 and PKC inhibition with Go6983 and Ro32-0432 are all antagonizing TREM2 phagocytosis in HEK293 TREM2-DAP12 cells highlighting the involvement of these signaling elements in TREM2 mediated phagocytosis. (Left) Schematic representation of signaling elements involved in the regulation of p65NFκB phosphorylation by TREM2. TREM2-DAP12 prevents the degradation of IKBα induced by PMA, suppresses p65 NFκB phosphorylation induced by PMA and also prevents NFκB transactivation induced by PMA showing globally that TREM2-DAP12 antagonizes NFκB activation induced by PMA. Overall, the suppression of p65NFκB phosphorylation by TREM2 (either full length or TREM2-CTF) in response to PMA is not affected by SYK inhibition, PI3K inhibition or PLCγ inhibition. In addition, MARCKS phosphorylation (direct substrate of PKCs) induced by PMA is not suppressed by TREM2 showing that TREM2 does not prevent PKC activation induced by PMA. These data suggest that TREM2 is acting downstream of PKC to suppress p65NFκB phosphorylation induced by PMA.

Automatic matches of the figure's words to Homo sapiens gene names (unchecked): TREM2, TAM, SYK
